MNXR201796: reaction in the MetaNetX namespace

Reaction: N-carbamoyl-L-tryptophan (MNXM1377794) + 2 H(+) (MNXM1) + H2O (WATER) = CO2 (MNXM13) + NH4(+) (MNXM729302) + L-tryptophan (MNXM741553)
Mass and charge balanced.
Compounds:
- N-carbamoyl-L-tryptophan (MNXM1377794; chebi:192534), C12H12N3O3, charge -1, SMILES NC(=O)N[C@@H](CC1=CNC2=C1C=CC=C2)C(=O)[O-]
- H(+) (MNXM1; mnx:PROTON), H, charge 1, SMILES [H+]
- H2O (WATER; mnx:WATER), H2O, charge 0, SMILES [H]O[H]
- CO2 (MNXM13; chebi:16526), CO2, charge 0, SMILES O=C=O
- NH4(+) (MNXM729302; chebi:28938), H4N, charge 1, SMILES [H][N+]([H])([H])[H]
- L-tryptophan (MNXM741553; chebi:57912), C11H12N2O2, charge 0, SMILES [NH3+][C@@H](CC1=CNC2=C1C=CC=C2)C(=O)[O-]

The same reaction in each source database:
- Rhea 72823: N-carbamoyl-L-tryptophan + H2O + 2 H(+) = L-tryptophan + NH4(+) + CO2
